Curated chemical-gene interactions, Comparative Toxicogenomics Database
Organism: Homo sapiens

The compound results in decreased activity of protein:
- SLC22A1, SLC22A11, SLC22A6, SLC22A7, SLC22A9 (PMID 12388633)
- DHRS11 (PMID 30926317)
- UGT1A1 (PMID 15593333)

The compound results in increased expression of mRNA:
- GCLC, GCLM (PMID 11909699)

The compound affects the expression of mRNA:
- HLA-DPA1, HLA-DQB1 (PMID 25811541)

The compound binds to protein:
- ALB (PMID 19596536)

The compound affects the activity of protein:
- CYP4A11 (PMID 37499995)

The compound results in increased expression of protein:
- NGFR (PMID 17409433)

The compound results in decreased expression of protein:
- SELL (PMID 12147693)

Interactions in context:
- [the compound co-treated with NAD] binds to HPGD protein (PMID 25526675)
- the compound inhibits the reaction [[Lipopolysaccharides results in increased expression of PTGS2 mRNA] which results in increased chemical synthesis of Dinoprostone] (PMID 11095985)
- the compound inhibits the reaction [Furosemide results in increased activity of REN protein] (PMID 1924052)
- SLC22A11 protein results in increased uptake of the compound (PMID 12388633)
- SLC22A6 protein results in increased uptake of the compound (PMID 12388633)
- SLC22A9 protein results in increased uptake of the compound (PMID 12388633)
- the compound promotes the reaction [SLCO2A1 protein results in increased transport of Dinoprostone] (PMID 19843975)
- UGT1A1 protein results in increased glucuronidation of the compound (PMID 15843492)
- UGT1A10 protein results in increased glucuronidation of the compound (PMID 15535975)
- UGT1A3 protein results in increased glucuronidation of the compound (PMID 15535975, 15843492)
- UGT1A4 protein results in increased glucuronidation of the compound (PMID 15843492)
- UGT1A6 protein results in increased glucuronidation of the compound (PMID 15843492)
- UGT1A9 protein results in increased glucuronidation of the compound (PMID 15535975, 15843492)
- UGT2B4 protein results in increased glucuronidation of the compound (PMID 15843492)
- the compound inhibits the reaction [UGT2B7 protein results in increased chemical synthesis of aldosterone 18-glucuronide] (PMID 19740398)
- the compound inhibits the reaction [UGT2B7 protein results in increased glucuronidation of Aldosterone] (PMID 19740398)
- UGT2B7 protein alternative form results in increased glucuronidation of the compound (PMID 8423545)
- UGT2B7 protein results in increased glucuronidation of the compound (PMID 15535975, 15843492, 8517101)

Effects on cell and tissue processes:
- the compound results in decreased ATP biosynthetic process, in Hepatocytes, Cell Line, Tumor (PMID 29407385)
- the compound results in decreased ATP biosynthetic process, in Hep G2 Cells (PMID 29407385)
- the compound inhibits the reaction [Thapsigargin results in increased cell death], in Neurons, Cell Line, Tumor (PMID 16388830)
- the compound inhibits the reaction [Tunicamycin results in increased cell death], in Neurons, Cell Line, Tumor (PMID 16388830)
- [Buthionine Sulfoximine results in increased susceptibility to the compound] which results in decreased cell growth, in Hep G2 Cells (PMID 29407385)
- [the compound results in increased histamine secretion mediated by IgE immunoglobulin] which results in increased secretion of Histamine, in Basophils (PMID 24153330)
- the compound inhibits the reaction [Furosemide results in increased positive regulation of urine volume], in Urinary Tract (PMID 1924052)

Compound: Ketoprofen (MeSH D007660)
